MNXR155862: DM 7dhcdchol(c)

Reaction: 7-Dehydrochenodeoxycholic acid [side 1] = 7-Dehydrochenodeoxycholic acid [side 2]
Mass and charge balanced. Transport between compartments.
Compounds:
- 7-Dehydrochenodeoxycholic acid (MNXM1092010; biggM:7dhcdchol)

The same reaction in each source database:
- BiGG DM_7dhcdchol_c (DM 7dhcdchol(c)): 7-Dehydrochenodeoxycholic acid; 7oxo-3alpha-hydroxy-5beta-cholan-24-oic acid [model boundary] = 7-Dehydrochenodeoxycholic acid; 7oxo-3alpha-hydroxy-5beta-cholan-24-oic acid [cytosol]
- BiGG EX_7dhcdchol_e (EX 7dhcdchol(e)): 7-Dehydrochenodeoxycholic acid; 7oxo-3alpha-hydroxy-5beta-cholan-24-oic acid [model boundary] = 7-Dehydrochenodeoxycholic acid; 7oxo-3alpha-hydroxy-5beta-cholan-24-oic acid [extracellular]
